TP53BP2 (Homo sapiens): relations recorded in Comparative Toxicogenomics Database
Gene-to-gene relations here were derived automatically, often by joining two papers through a shared chemical. They need not mean that one gene acts on the other.

TP53BP2 has its expression controlled by INS [PMID 28628672].
TP53BP2 has its state changed by AQP7 [PMID 11972053, 32406909]; AQP9 [PMID 11972053, 19341753, 32406909]; AS3MT [PMID 28537708, 32406909]; CTSL [PMID 23968587, 32406909]; GSTO1 [PMID 16930657, 32406909]; PNP [PMID 12928150, 19248796, 32406909]; SLCO1B1 [PMID 16479312, 32406909].
TP53BP2 is affected by (S)-naringenin [PMID 36235125]; 17beta-estradiol [PMID 20106945]; 2-methylcholine [PMID 21179406]; 3-isobutyl-1-methyl-7H-xanthine [PMID 28628672]; 4,4'-sulfonyldiphenol [PMID 28628672, 31601247, 33312107]; CGP 52608 [PMID 28238834]; FR900359 [PMID 37730182]; N(alpha)-methyl-L-tryptophan [PMID 31054353]; Resveratrol [PMID 18089832, 23557933]; aflatoxin B1 [PMID 30157460]; aristolochic acid A [PMID 33212167]; arsenite(3-) [PMID 32406909]; benzo[a]pyrene [PMID 26238291, 27901495]; benzo[a]pyrene diol epoxide I [PMID 19150397]; bisphenol A [PMID 25181051, 30816183, 33312107, 36235125]; bisphenol F [PMID 33312107]; cadmium atom [PMID 35301059]; cadmium dichloride [PMID 12160620]; caffeine [PMID 35688186]; coumarin [PMID 35688186]; cyclosporin A [PMID 20106945, 25562108]; dexamethasone [PMID 28628672]; hexadecanoic acid [PMID 28073184]; indometacin [PMID 28628672]; kojic acid [PMID 16595896].
TP53BP2 is affected by lead(0) [PMID 28903495]; methyl methanesulfonate [PMID 23649840]; paracetamol [PMID 21420995, 33387578]; paraquat [PMID 18836921, 19526292]; phenobarbital [PMID 19159669]; quercetin [PMID 15309432]; silicon dioxide [PMID 25351596]; tunicamycin [PMID 33545341]; urethane [PMID 28818685]; valproic acid [PMID 25979313].
TP53BP2 is in a complex with G3BP1; RORA.